Level of organisation: Organ
Organ: blood
Component: object Methemoglobinemia (D008708), action increased
Component: object hemoglobin (CHEBI:35143), action decreased
Component: object erythrocyte (CL:0000232), action increased
Upstream events: Damaging, Red blood cells; hemolysis; Increase, RBC congestion in liver; Increase, Liver and splenic hemosiderosis
Downstream events: N/A, Cyanosis occurs

Name: N/A, Methemoglobinemia, decreased hemoglobin, hematocrit, red blood cell number
Key event 173, AOP-Wiki

Part of:
- Oxidation of iron in hemoglobin leading to hematotoxicity (AOP 31, as key event)